MNXR198374: reaction in the MetaNetX namespace

Reaction: adenosine (MNXM1105760) + H(+) (MNXM1) + L-methionine (MNXM738804) = S-adenosyl-L-methionine (MNXM1363767) + H2O (WATER)
Mass and charge balanced.
EC numbers: 3.13.1.8 (Transferred entry: 3.13.2.3)

The same reaction in each source database:
- ModelSEED rxn44344: H2O + S-Adenosyl-L-methionine = L-Methionine + H+ + Adenosine
